# RIOK1
Organism: Homo sapiens
Identifier: Q9BRS2
Protein name: Serine/threonine-protein kinase RIO1

Regulation collected from pathway and interaction resources:
CSNK2A1 (Casein kinase II subunit alpha) activates RIOK1 [HINT, PhosphoSite, SIGNOR; PMID 29384474, 35271311]
ATM (Serine-protein kinase ATM) acts on RIOK1 [SPIKE; PMID 17525332]
SPC25 (Kinetochore protein Spc25) activates RIOK1 [SIGNOR; PMID 39488790]
FOXP3 (Forkhead box protein P3) regulates transcription of RIOK1 [HTRIdb; PMID 20554955]
Phosphorylation at Thr410 by CSNK2A1 [PhosphoSite, SIGNOR; PMID 29384474]
Binding partners, no direction known: PRMT5 [HINT, IntAct; PMID 21081503, 25852190, 32707033, 33624332, 34358446, 35271311]

Intercellular roles and location: intracellular, receptor